Category: Coronary Artery Disease
Organism: Homo sapiens
Source: DisGeNet, disease

Members (63):
1. ABCG5, ABCG8, ABO, ACE, ADAMTS7, ADTRP, ANGPTL4, ANKS1A, APCS, APOA1, APOA5, APOC3, ATP2B1, CCL2, CD40LG, CDKN2B, CRP, CXCL12, DDAH2, EPO, ESR1, ESR2, GDF15, GNB3, GUCY1A1, HECTD4, HHIPL1, HMOX1, IRAK1, IRS1, JCAD, KL, LDLR, LIPA, LMOD1, LPA, LTA, MIA3, MMP3, MRAS, MRPS6, NAT2, NOS3, NPPB, PAPPA, PCSK9, PDGFD, PECAM1, PHACTR1, PLPP3
2. PON1, PROCR, PTGS2, SH2B3, SORT1, TCF21, TERT, TLR4, TRAF6, TRIB1, VEGFA, WDR12, ZC3HC1